Pathway figure: Pathway of PG synthesis
Paper: In Vitro and In Vivo Functional Activity of Chlamydia MurA, a UDP-N-Acetylglucosamine Enolpyruvyl Transferase Involved in Peptidoglycan Synthesis and Fosfomycin Resistance. Andrea J. McCoy, et al. J Bacteriol. 2003 Feb;185(4):1218-1228. PMC142877, F1

Caption: Pathway of PG synthesis. In the cytoplasm of E. coli, eleven enzymes (MurA to MurG, MurI, MraY, Alr, and Ddl) catalyze the synthesis of the disaccharide-pentapeptide subunit of PG. Of these eleven enzymes, Chlamydia spp. encode nine; Alr and MurI (boxes shaded in gray) are missing (, ). MurC and Ddl (boxes with speckled gray) are encoded as a fused protein in Chlamydia spp. Antibiotics that inhibit cell wall synthesis are underlined, while gray-shaded bolts identify the enzymes targeted.
